UMP biosynthesis via de novo pathway in Shewanella sp. (strain W3-18-1)

Class: Pyrimidine metabolism

Sub-pathway: (S)-dihydroorotate from bicarbonate
Step 3 of 3: Dihydroorotase, gene pyrC (Sputw3181_0953), UniProt A1RGK8, EC 3.5.2.3
  (S)-dihydroorotate + H2O = N-carbamoyl-L-aspartate + H(+) [RHEA:24296]
  Cofactors: Zn(2+)
  Function: Catalyzes the reversible cyclization of carbamoyl aspartate to dihydroorotate.
  Evidence for the pathway: by sequence model

Sub-pathway: orotate from (S)-dihydroorotate (quinone route)
Step 1 of 1: Dihydroorotate dehydrogenase (quinone), gene pyrD (Sputw3181_1815), UniProt A1RJ06, EC 1.3.5.2
  (S)-dihydroorotate + a quinone = orotate + a quinol [RHEA:30187]
  Cofactors: FMN
  Location: Cell membrane; Peripheral membrane protein
  Function: Catalyzes the conversion of dihydroorotate to orotate with quinone as electron acceptor.
  Evidence for the pathway: by sequence model
